A KEGG ortholog group

Functional classification
- KEGG Orthology (KO) > Not Included in Pathway or Brite > Unclassified: genetic information processing > Viral proteins

Name of this ortholog: Haloferacalesvirus head maturation protease
KEGG ortholog K27770
